EC 3.4.13.19: membrane dipeptidase (BRENDA) (part 1 of 2)
Reaction: hydrolysis of dipeptides
Class: Hydrolases > Acting on peptide bonds (peptidases) > Dipeptidases
Synonyms: 43 kDa renal band 3-related protein, aminodipeptidase, dehydropeptidase I (DPH I), DHP-I, dipeptidase, dipeptide hydrolase, dipeptidyl hydrolase, EC 3.4.13.11, glycosyl-phosphatidylinositol-anchored renal dipeptidase, GPI-renal dipeptidase, LDP, lysosomal dipeptidase, MBD, MBD-1, MBD-2, MBD-3, MDP, membrane-associated dipeptidase, microsomal MBD, nonspecific dipeptidase, PepD, PepV, RDP, RDPase, renal dipeptidase, Sco3058, Ser-Met dipeptidase, tissue carnosinase
BRENDA pathways: peptidoglycan biosynthesis
MetaCyc pathways: arachidonate metabolites biosynthesis; gliotoxin biosynthesis; leukotriene biosynthesis; muropeptide degradation; peptido-conjugates in tissue regeneration biosynthesis; vancomycin resistance I; vancomycin resistance II
KEGG pathways: Arachidonic acid metabolism

Protein in Homo sapiens: prolinase and non-specific dipeptidase in human kidney are due to a single enzyme [Priestman 1985]; studied in [Hooper 1990, Park 1993, Adachi 1993, Adachi 1989, Brewis 1995, Adachi 1990, Campbell 1984, Campbell 1988, Sugiura 1978, Nitani 2002, Gurulingappa 2004, Dolenc 2007, Kohchi 2007, Lam 2007]; DPEP1 (P16444) [Murphy 2007]; DPP9 (Q86TI2) [Gabrilovac 2017]
Natural substrates and products in Homo sapiens: the enzyme might play an important role in the metabolism of glutathione and leukotriene [Adachi 1989]; the enzyme is involved in hydrolytic metabolism of penem and carbapenem beta-lactam antibiotics [Nitani 2002]
Substrates and products in Homo sapiens: Gly-Leu + H2O -> Gly + Leu (best substrate) [Priestman 1985]; Gly-D-Phe + H2O -> Gly + D-Phe [Hooper 1990]; glycyldehydrophenylalanine + H2O -> ? [Park 1993]; L-cystinyl-bis-glycine + H2O -> ? [Adachi 1989]; S-N-ethylmaleimide-L-cysteinyl-glycine + H2O -> ? [Adachi 1989]; the enzyme also has beta-lactamase activity [Campbell 1984]; Gly-Leu + H2O -> Gly + Leu [Campbell 1988, Sugiura 1978]; Gly-Phe + H2O -> Gly + Phe [Campbell 1988]; Gly-Trp + H2O -> Gly + Trp [Campbell 1988]; Gly-Val + H2O -> Gly + Val [Campbell 1988]; Leu-Gly + H2O -> Leu + Gly [Campbell 1988, Sugiura 1978]; enzyme prefers substrates with bulky, hydrophobic group of the dipeptide located at the N-terminal position [Campbell 1988]; Phe-Gly + H2O -> Phe + Gly [Campbell 1988]; Trp-Gly + H2O -> Trp + Gly [Campbell 1988]; Val-Gly + H2O -> Val + Gly [Campbell 1988]; Ala-Ala + H2O -> Ala + Ala [Sugiura 1978]; Gly-Gly + H2O -> Gly + Gly [Sugiura 1978]; L-Leu-L-Leu + H2O -> L-Leu + L-Leu [Sugiura 1978]; Met-Met + H2O -> Met + Met [Sugiura 1978]; Phe-Tyr + H2O -> Phe + Tyr [Sugiura 1978]; leukotriene D4 + H2O -> leukotriene E4 [Murphy 2007]; Hemoglobin + H2O -> ? [Dolenc 2007]; (2R)-2-[[(2S)-2-amino-3-cyclohexylpropanoyl]amino]-3-[([1-[(2R,4S,5R)-4-hydroxy-5-(hydroxymethyl)-3-methylidenetetrahydrofuran-2-yl]-2-oxo-1,2-dihydropyrimidin-4-yl]carbamoyl)oxy]-2-methylpropanoic acid + H2O -> ? [Kohchi 2007]; (2R,3S)-2-[[(2R)-2-amino-3-phenylpropanoyl]amino]-3-[([1-[(2R,4S,5R)-4-hydroxy-5-(hydroxymethyl)-3-methylidenetetrahydrofuran-2-yl]-2-oxo-1,2-dihydropyrimidin-4-yl]carbamoyl)oxy]butanoic acid + H2O -> ? [Kohchi 2007]; (2R,3S)-2-[[(2S)-2-amino-3-phenylpropanoyl]amino]-3-[([1-[(2R,4S,5R)-4-hydroxy-5-(hydroxymethyl)-3-methylidenetetrahydrofuran-2-yl]-2-oxo-1,2-dihydropyrimidin-4-yl]carbamoyl)oxy]butanoic acid + H2O -> ? [Kohchi 2007]; (2R,3S)-2-[[(2S)-2-amino-4-methylpentanoyl]amino]-3-[([1-[(2R,4S,5R)-4-hydroxy-5-(hydroxymethyl)-3-methylidenetetrahydrofuran-2-yl]-2-oxo-1,2-dihydropyrimidin-4-yl]carbamoyl)oxy]butanoic acid + H2O -> ? [Kohchi 2007]; (2S)-2-[[(2S)-2-amino-3-cyclohexylpropanoyl]amino]-3-[([1-[(2R,4S,5R)-4-hydroxy-5-(hydroxymethyl)-3-methylidenetetrahydrofuran-2-yl]-2-oxo-1,2-dihydropyrimidin-4-yl]carbamoyl)oxy]-2-methylpropanoic acid + H2O -> ? [Kohchi 2007]; (2S)-2-[[(2S)-2-amino-3-cyclohexylpropanoyl]amino]-3-[([1-[(2R,4S,5R)-4-hydroxy-5-(hydroxymethyl)-3-methylidenetetrahydrofuran-2-yl]-2-oxo-1,2-dihydropyrimidin-4-yl]carbamoyl)oxy]propanoic acid + H2O -> ? [Kohchi 2007]
Substrates and products in Homo sapiens: (2S,3S)-2-[[(2S)-2-amino-3-biphenyl-4-ylpropanoyl]amino]-3-[([1-[(2R,4S,5R)-4-hydroxy-5-(hydroxymethyl)-3-methylidenetetrahydrofuran-2-yl]-2-oxo-1,2-dihydropyrimidin-4-yl]carbamoyl)oxy]butanoic acid + H2O -> ? [Kohchi 2007]; (2S,3S)-2-[[(2S)-2-amino-3-cyclohexylpropanoyl]amino]-3-[([1-[(2R,4S,5R)-4-hydroxy-5-(hydroxymethyl)-3-methylidenetetrahydrofuran-2-yl]-2-oxo-1,2-dihydropyrimidin-4-yl]carbamoyl)oxy]-4-methylpentanoic acid + H2O -> ? [Kohchi 2007]; (2S,3S)-2-[[(2S)-2-amino-3-cyclohexylpropanoyl]amino]-3-[([1-[(2R,4S,5R)-4-hydroxy-5-(hydroxymethyl)-3-methylidenetetrahydrofuran-2-yl]-2-oxo-1,2-dihydropyrimidin-4-yl]carbamoyl)oxy]butanoic acid + H2O -> ? [Kohchi 2007]; (2S,3S)-2-[[(2S)-2-amino-3-naphthalen-2-ylpropanoyl]amino]-3-[([1-[(2R,4S,5R)-4-hydroxy-5-(hydroxymethyl)-3-methylidenetetrahydrofuran-2-yl]-2-oxo-1,2-dihydropyrimidin-4-yl]carbamoyl)oxy]butanoic acid + H2O -> ? [Kohchi 2007]; (2S,3S)-2-[[(2S)-3-cyclohexyl-2-(dimethylamino)propanoyl]amino]-3-[([1-[(2R,4S,5R)-4-hydroxy-5-(hydroxymethyl)-3-methylidenetetrahydrofuran-2-yl]-2-oxo-1,2-dihydropyrimidin-4-yl]carbamoyl)oxy]butanoic acid + H2O -> ? [Kohchi 2007]; (2S,3S)-2-[[(2S)-3-cyclohexyl-2-(formylamino)propanoyl]amino]-3-[([1-[(2R,4S,5R)-4-hydroxy-5-(hydroxymethyl)-3-methylidenetetrahydrofuran-2-yl]-2-oxo-1,2-dihydropyrimidin-4-yl]carbamoyl)oxy]butanoic acid + H2O -> ? [Kohchi 2007]; (2S,3S)-2-[[(2S)-3-cyclohexyl-2-(methylamino)propanoyl]amino]-3-[([1-[(2R,4S,5R)-4-hydroxy-5-(hydroxymethyl)-3-methylidenetetrahydrofuran-2-yl]-2-oxo-1,2-dihydropyrimidin-4-yl]carbamoyl)oxy]butanoic acid + H2O -> ? [Kohchi 2007]; N-[([(1S,2R)-2-[(3-cyclohexyl-L-alanyl)amino]-3-hydroxy-1-methylpropyl]oxy)carbonyl]-2'-deoxy-2'-methylidenecytidine + H2O -> ? [Kohchi 2007]; N-[([(1S,2S)-2-[(3-cyclohexyl-L-alanyl)amino]-1,4-dimethyl-3-oxopentyl]oxy)carbonyl]-2'-deoxy-2'-methylidenecytidine + H2O -> ? [Kohchi 2007]; B-type natriuretic peptide 1-32 + H2O -> B-type natriuretic peptide 3-32 + ? [Lam 2007]; pro-B-type natriuretic peptide 1-108 + H2O -> pro-B-type natriuretic peptide 3-108 + ? [Lam 2007]
Metals and ions in Homo sapiens: Zinc (contains 3.9 gatom of zinc per mol of enzyme) [Campbell 1984]; Cd2+ (1 mM, activates) [Sugiura 1978]; Zinc (the active site in each of the (alpha/beta)8 barrel subunits of the homodimer molecule is composed of binuclear zinc ions bridged by the Glu125 side-chain located at the bottom of the barrel) [Nitani 2002]; Zn2+ (zinc metalloprotein) [Murphy 2007]; Zn2+ (includes a bis-zinc-containing active center, in which both zinc ions have catalytic properties, folding efficiency is not improved by including up to 25 mM ZnCl2 in the folding buffer, but concentrations above 50 mM ZnCl2 cause precipitation of the protein) [Dolenc 2007]
Inhibitors (-) in Homo sapiens: p-hydroxymercuribenzoate [Priestman 1985]; Pro-Ala (competitive to hydrolysis of Gly-Leu) [Priestman 1985]; Cilastatin [Park 1993, Nitani 2002]; Cilastatin (competitive) [Adachi 1993, Campbell 1988]; Dansylethylenediamine (cilastatin protects) [Adachi 1993]; importance of Glu25 in the catalytic activity [Adachi 1993]; N-ethoxycarbonyl-2-ethoxy-1,2-dihydroquinoline (cilastatin protects) [Adachi 1993]; bestatin (non-competitive) [Campbell 1988]; DTT (reversible, competitive) [Campbell 1988]; 1,10-phenanthroline [Sugiura 1978]; Co2+ [Sugiura 1978]; cysteine [Sugiura 1978]; EDTA [Sugiura 1978]; N-bromosuccinimide [Sugiura 1978]; (2Z)-2-[[(1-amino-2-cyclohexylethyl)(hydroxy)phosphoryl]methyl]-3-(4-(trifluoromethyl)phenyl)acrylic acid (50% inhibition at 10 nM) [Gurulingappa 2004]; (2Z)-2-[[(1-amino-2-cyclohexylethyl)(hydroxy)phosphoryl]methyl]-3-(4-bromophenyl)acrylic acid (50% inhibition at 6 nM) [Gurulingappa 2004]; (2Z)-2-[[(1-amino-2-cyclohexylethyl)(hydroxy)phosphoryl]methyl]-3-(4-fluorophenyl)acrylic acid (50% inhibition at 5 nM) [Gurulingappa 2004]; (2Z)-2-[[(1-amino-2-cyclohexylethyl)(hydroxy)phosphoryl]methyl]-3-(4-iodophenyl)acrylic acid (50% inhibition at 8 nM) [Gurulingappa 2004]; Cilastatin (high-affinity reversible inhibitor) [Murphy 2007]; 1G244 (i.e. (2S)-2-amino-4-[4-[bis(4-fluorophenyl)methyl]-1-piperazinyl]-1-(1,3-dihydro-2H-isoindol-2-yl)-1,4-butanedione, specific inhibitor of DPP8 and DPP9) [Gabrilovac 2017]
KM in Homo sapiens: 0.79 mM for Gly-Leu [Priestman 1985]; 0.102 mM for glycyldehydrophenylalanine [Park 1993]; 0.09 mM for L-Val-Gly [Campbell 1988]; 0.15 mM for L-Trp-Gly [Campbell 1988]; 0.21 mM for L-Leu-Gly [Campbell 1988]; 0.67 mM for L-Phe-Gly [Campbell 1988]; 0.99 mM for Gly-L-Phe [Campbell 1988]; 1.22 mM for Gly-L-Leu [Campbell 1988]; 2.03 mM for Gly-L-Trp [Campbell 1988]; 11 mM for Gly-L-Val [Campbell 1988]; 0.056 mM for L-Leu-L-Leu (enzyme form F) [Sugiura 1978]; 0.086 mM for L-Leu-L-Leu (enzyme form S) [Sugiura 1978]
Function in Homo sapiens: physiological function (survival and the proliferative capacity are significantly diminished in the presence of 10 microM of inhibitor 1G244, both in fibroblasts and in HaCaT cells. DPP9 gene silencing results in decreased adhesion of fibroblasts, as well as in decreased migration of fibroblasts and HaCaTcells. DPP9 accumulates on the edges of plasma membranes of fibroblasts and keratinocytes adhering to surface) [Gabrilovac 2017]
Localisation in Homo sapiens: membrane [Hooper 1990, Adachi 1989, Murphy 2007]; membrane (anchoring site) [Adachi 1990]; membrane (bound to) [Nitani 2002]; microvillus (the active site faces towards the microvillar membrane of a kidney tubule) [Nitani 2002]; microsome [Murphy 2007]; lysosome [Dolenc 2007]; cytosol [Gabrilovac 2017]; Golgi apparatus (low expression level) [Gabrilovac 2017]; nucleus (and perinucleus) [Gabrilovac 2017]
Source tissue in Homo sapiens: kidney [Priestman 1985, Park 1993, Adachi 1993, Adachi 1989, Adachi 1990, Campbell 1984, Campbell 1988, Sugiura 1978, Murphy 2007, Dolenc 2007]; kidney (cortex) [Hooper 1990]; kidney (tubule) [Nitani 2002]; colonic cancer cell [Gurulingappa 2004]; heart [Murphy 2007]; lung [Murphy 2007]; small intestine [Murphy 2007]; colorectal cancer cell [Kohchi 2007]; not found in liver or hematopoietic progenitor cells such as colony-forming units of granulocyte-macrophage [Kohchi 2007]; stomach cancer cell [Kohchi 2007]; fibroblast (isolated from skin) [Gabrilovac 2017]; keratinocyte [Gabrilovac 2017]; skin [Gabrilovac 2017]
Post-translational modification in Homo sapiens: glycoprotein (N-linked glycosylation) [Hooper 1990]; glycoprotein (the enzyme has a C-terminal, glycosyl-phosphatidylinositol anchor) [Hooper 1990]; glycoprotein [Adachi 1989, Sugiura 1978, Nitani 2002]; glycoprotein (structure of the glycosyl-phosphatidylinositol anchors of porcine and human enzyme) [Brewis 1995]; not a glycoprotein [Campbell 1984]
Subunits in Homo sapiens: dimer (2 * 59000, SDS-PAGE) [Hooper 1990]; dimer (2 * 62000, SDS-PAGE under reducing conditions) [Adachi 1989]; tetramer (4 * 59000, SDS-PAGE) [Campbell 1984]; dimer (1 * 94000 + 1 * 115000, enzyme form S, SDS-PAGE) [Sugiura 1978]; dimer (2 * 66000, enzyme form F, SDS-PAGE) [Sugiura 1978]; dimer [Dolenc 2007]
Molecular weight in Homo sapiens: 100000 Da (gel filtration) [Priestman 1985]; 59000 Da (2 * 59000, SDS-PAGE) [Hooper 1990]; 62000 Da (2 * 62000, SDS-PAGE under reducing conditions) [Adachi 1989]; 130000 Da (SDS-PAGE under nonreducing conditions) [Adachi 1989]; 180000 Da (gel filtration) [Adachi 1989]; 59000 Da (4 * 59000, SDS-PAGE) [Campbell 1984]; 218000 Da (gel filtration) [Campbell 1984]; 220000 Da (HPLC gel filtration) [Campbell 1984]; 66000 Da (2 * 66000, enzyme form F, SDS-PAGE) [Sugiura 1978]; 94000 Da (1 * 94000 + 1 * 115000, enzyme form S, SDS-PAGE) [Sugiura 1978]; 115000 Da (1 * 94000 + 1 * 115000, enzyme form S, SDS-PAGE) [Sugiura 1978]; 135000 Da (enzyme form F, gel filtration) [Sugiura 1978]; 200000 Da (enzyme form S, gel filtration) [Sugiura 1978]; 100000 Da (SDS-PAGE) [Dolenc 2007]
pH optimum in Homo sapiens: 9 (enzyme form F) [Sugiura 1978]; 9-11 (enzyme form S) [Sugiura 1978]
Temperature optimum in Homo sapiens: 40 °C (enzyme form S) [Sugiura 1978]; 70 °C (enzyme form F) [Sugiura 1978]
pI in Homo sapiens: 5.4 [Priestman 1985]; 4.7-4.8 [Sugiura 1978]
pH stability in Homo sapiens: 6 (unstable below, both enzyme forms) [Sugiura 1978]; 8 (both enzyme forms stable) [Sugiura 1978]
Thermal stability in Homo sapiens: 53 °C (12 min, about 50% loss of activity) [Priestman 1985]; 40 °C (enzyme form S is unstable above) [Sugiura 1978]; 60 °C (enzyme form F is stable up to) [Sugiura 1978]
Cloning in Homo sapiens: expressed in Mus musculus [Murphy 2007]; expressed in Escherichia coli BL21(DE3) Codon Plus-RIL cells [Dolenc 2007]
Purification in Homo sapiens: partial [Park 1993]; 2 forms different in electrophoretic mobility: form S (slow) and F (fast) [Sugiura 1978]; ultracentrifugation and Superose 12 (10/300) gel filtration [Dolenc 2007]
Renaturation in Homo sapiens: in 20 mM Tris-HCl, pH 8.0, 500 mM arginine, containing 1 mM reduced glutathione, 0.2 mM oxidized glutathione, and sodium chloride [Dolenc 2007]
Names used in Homo sapiens: MBD [Murphy 2007, Kohchi 2007]; membrane-associated dipeptidase [Murphy 2007]; microsomal MBD [Murphy 2007]; LDP [Dolenc 2007]; lysosomal dipeptidase [Dolenc 2007]; Ser-Met dipeptidase (original name) [Dolenc 2007]; aminodipeptidase [Lam 2007]; DPP9 [Gabrilovac 2017]

Protein in Streptomyces coelicolor: studied in [Cummings 2010]
Substrates and products in Streptomyces coelicolor: D-Ala-D-Ala + H2O -> D-Ala + D-Ala (assay at 30°C, pH 7.5) [Cummings 2010]; D-Ala-L-Ala + H2O -> D-Ala + L-Ala (assay at 30°C, pH 7.5) [Cummings 2010]; Gly-D-Leu + H2O -> Gly + D-Leu (assay at 30°C, pH 7.5) [Cummings 2010]; L-Ala-D-Ala + H2O -> L-Ala + D-Ala (assay at 30°C, pH 7.5) [Cummings 2010]; L-Ala-L-Ala + H2O -> L-Ala + L-Ala (assay at 30°C, pH 7.5) [Cummings 2010]; L-Ala-L-Arg + H2O -> L-Ala + L-Arg (assay at 30°C, pH 7.5) [Cummings 2010]; L-Ala-L-Asp + H2O -> L-Ala + L-Asp (assay at 30°C, pH 7.5) [Cummings 2010]; L-Ala-L-Gln + H2O -> L-Ala + L-Gln (assay at 30°C, pH 7.5) [Cummings 2010]; L-Ala-L-Glu + H2O -> L-Ala + L-Glu (assay at 30°C, pH 7.5) [Cummings 2010]; L-Ala-L-His + H2O -> L-Ala + L-His (assay at 30°C, pH 7.5) [Cummings 2010]; L-Ala-L-Lys + H2O -> L-Ala + L-Lys (assay at 30°C, pH 7.5) [Cummings 2010]; L-Arg-D-Asp + H2O -> L-Arg + D-Asp (assay at 30°C, pH 7.5) [Cummings 2010]; L-Arg-Gly + H2O -> L-Arg + Gly (assay at 30°C, pH 7.5) [Cummings 2010]; L-Arg-L-Asp + H2O -> L-Arg + L-Asp (assay at 30°C, pH 7.5) [Cummings 2010]; L-Asn-D-Glu + H2O -> L-Asn + D-Glu (assay at 30°C, pH 7.5) [Cummings 2010]; L-Leu-D-Ala + H2O -> L-Leu + D-Ala (assay at 30°C, pH 7.5) [Cummings 2010]; L-Leu-D-Glu + H2O -> L-Leu + D-Glu (assay at 30°C, pH 7.5) [Cummings 2010]; L-Leu-D-Leu + H2O -> L-Leu + D-Leu (assay at 30°C, pH 7.5) [Cummings 2010]; L-Leu-D-Ser + H2O -> L-Leu + D-Ser (assay at 30°C, pH 7.5) [Cummings 2010]; L-Leu-L-Asp + H2O -> L-Leu + L-Asp (assay at 30°C, pH 7.5) [Cummings 2010]; L-Leu-L-Leu + H2O -> L-Leu + L-Leu (assay at 30°C, pH 7.5) [Cummings 2010]; L-Met-D-Glu + H2O -> L-Met + D-Glu (assay at 30°C, pH 7.5) [Cummings 2010]; L-Met-D-Leu + H2O -> L-Met + D-Leu (assay at 30°C, pH 7.5) [Cummings 2010]; L-Met-L-Leu + H2O -> L-Met + L-Leu (assay at 30°C, pH 7.5) [Cummings 2010]; L-Tyr-D-Leu + H2O -> L-Tyr + D-Leu (assay at 30°C, pH 7.5) [Cummings 2010]
Inhibitors (-) in Streptomyces coelicolor: citrate [Cummings 2010]; phosphinate mimic of L-Ala-D-Asp [Cummings 2010]
KM in Streptomyces coelicolor: 0.14 mM for L-Arg-D-Asp [Cummings 2010]; 0.17 mM for L-Tyr-D-Leu (pH 7.5, 30°C) [Cummings 2010]; 0.37 mM for L-Leu-D-Leu (pH 7.5, 30°C) [Cummings 2010]; 0.55 mM for L-Leu-D-Glu (pH 7.5, 30°C) [Cummings 2010]; 0.56 mM for L-Met-D-Leu (pH 7.5, 30°C) [Cummings 2010]; 0.75 mM for L-Leu-D-Ala [Cummings 2010]; 0.89 mM for L-Met-D-Glu (pH 7.5, 30°C) [Cummings 2010]; 1.4 mM for L-Leu-L-Leu (pH 7.5, 30°C) [Cummings 2010]; 1.8 mM for L-Arg-L-Asp (wild-type enzyme, pH 7.5, 30°C) [Cummings 2010]; 2 mM for L-Leu-L-Asp (pH 7.5, 30°C) [Cummings 2010]; 2 mM for L-Leu-D-Ser (pH 7.5, 30°C) [Cummings 2010]; 2.3 mM for L-Met-L-Leu (pH 7.5, 30°C) [Cummings 2010]; 2.4 mM for L-Asn-D-Glu (pH 7.5, 30°C) [Cummings 2010]; 4.3 mM for L-Arg-L-Asp (mutant H150A, pH 7.5, 30°C) [Cummings 2010]; 4.4 mM for L-Ala-D-Ala (pH 7.5, 30°C) [Cummings 2010]; 4.9 mM for L-Arg-L-Asp (mutant H150N, pH 7.5, 30°C) [Cummings 2010]; 8.8 mM for L-Arg-L-Asp (mutant R223K, pH 7.5, 30°C) [Cummings 2010]; 9.5 mM for L-Ala-L-Glu (pH 7.5, 30°C) [Cummings 2010]; 13.8 mM for L-Ala-L-Asp (pH 7.5, 30°C) [Cummings 2010]; 16 mM for L-Ala-L-Gln (pH 7.5, 30°C) [Cummings 2010]
kcat in Streptomyces coelicolor: for L-Arg-L-Asp (mutant D22H, value below 0.03, pH 7.5, 30°C) [Cummings 2010]; for L-Arg-L-Asp (mutant D320A, value below 0.03, pH 7.5, 30°C) [Cummings 2010]; for L-Arg-L-Asp (mutant D320N, value below 0.03, pH 7.5, 30°C) [Cummings 2010]; for L-Arg-L-Asp (mutant R223M, value below 0.03, pH 7.5, 30°C) [Cummings 2010]; 0.4 s-1 for L-Arg-L-Asp (mutant R223K, pH 7.5, 30°C) [Cummings 2010]; 0.7 s-1 for L-Arg-L-Asp (mutant H150N, pH 7.5, 30°C) [Cummings 2010]; 7.2 s-1 for L-Arg-L-Asp (mutant H150A, pH 7.5, 30°C) [Cummings 2010]; 21 s-1 for L-Leu-D-Leu (pH 7.5, 30°C) [Cummings 2010]; 24 s-1 for L-Tyr-D-Leu (pH 7.5, 30°C) [Cummings 2010]; 107 s-1 for L-Arg-D-Asp [Cummings 2010]; 132 s-1 for L-Arg-L-Asp (wild-type enzyme, pH 7.5, 30°C) [Cummings 2010]; 135 s-1 for L-Leu-D-Glu (pH 7.5, 30°C) [Cummings 2010]; 140 s-1 for L-Leu-L-Leu (pH 7.5, 30°C) [Cummings 2010]; 140 s-1 for L-Ala-L-Gln (pH 7.5, 30°C) [Cummings 2010]; 160 s-1 for L-Leu-D-Ala [Cummings 2010]; 160 s-1 for L-Leu-L-Asp (pH 7.5, 30°C) [Cummings 2010]; 194 s-1 for L-Met-D-Leu (pH 7.5, 30°C) [Cummings 2010]; 220 s-1 for L-Ala-L-Glu (pH 7.5, 30°C) [Cummings 2010]; 288 s-1 for L-Asn-D-Glu (pH 7.5, 30°C) [Cummings 2010]; 310 s-1 for L-Met-L-Leu (pH 7.5, 30°C) [Cummings 2010]; 340 s-1 for L-Met-D-Glu (pH 7.5, 30°C) [Cummings 2010]; 400 s-1 for L-Leu-D-Ser (pH 7.5, 30°C) [Cummings 2010]; 750 s-1 for L-Ala-D-Ala (pH 7.5, 30°C) [Cummings 2010]; 1400 s-1 for L-Ala-L-Asp (pH 7.5, 30°C) [Cummings 2010]
kcat/KM in Streptomyces coelicolor: 0.0022 mM-1 s-1 for D-Ala-L-Ala (pH 7.5, 30°C) [Cummings 2010]; 0.046 mM-1 s-1 for L-Arg-L-Asp (mutant R223K, pH 7.5, 30°C) [Cummings 2010]; 0.072 mM-1 s-1 for L-Ala-L-Lys (pH 7.5, 30°C) [Cummings 2010]; 0.13 mM-1 s-1 for D-Ala-D-Ala (pH 7.5, 30°C) [Cummings 2010]; 0.14 mM-1 s-1 for L-Arg-L-Asp (mutant H150N, pH 7.5, 30°C) [Cummings 2010]; 0.18 mM-1 s-1 for L-Ala-L-Arg (pH 7.5, 30°C) [Cummings 2010]; 0.45 mM-1 s-1 for L-Ala-L-His (pH 7.5, 30°C) [Cummings 2010]; 1.7 mM-1 s-1 for L-Arg-L-Asp (mutant H150A, pH 7.5, 30°C) [Cummings 2010]; 8.4 mM-1 s-1 for L-Ala-L-Gln (pH 7.5, 30°C) [Cummings 2010]; 14 mM-1 s-1 for L-Ala-L-Ala (pH 7.5, 30°C) [Cummings 2010]; 22 mM-1 s-1 for L-Arg-Gly (pH 7.5, 30°C) [Cummings 2010]; 24 mM-1 s-1 for L-Ala-L-Glu (pH 7.5, 30°C) [Cummings 2010]; 33 mM-1 s-1 for Gly-D-Leu (pH 7.5, 30°C) [Cummings 2010]; 56 mM-1 s-1 for L-Leu-D-Leu (pH 7.5, 30°C) [Cummings 2010]; 72 mM-1 s-1 for L-Arg-L-Asp (wild-type enzyme, pH 7.5, 30°C) [Cummings 2010]; 83 mM-1 s-1 for L-Leu-L-Asp (pH 7.5, 30°C) [Cummings 2010]; 100 mM-1 s-1 for L-Leu-L-Leu (pH 7.5, 30°C) [Cummings 2010]; 100 mM-1 s-1 for L-Ala-L-Asp (pH 7.5, 30°C) [Cummings 2010]; 120 mM-1 s-1 for L-Asn-D-Glu (pH 7.5, 30°C) [Cummings 2010]; 140 mM-1 s-1 for L-Met-L-Leu (pH 7.5, 30°C) [Cummings 2010]; 150 mM-1 s-1 for L-Tyr-D-Leu (pH 7.5, 30°C) [Cummings 2010]; 170 mM-1 s-1 for L-Ala-D-Ala (pH 7.5, 30°C) [Cummings 2010]; 200 mM-1 s-1 for L-Leu-D-Ser (pH 7.5, 30°C) [Cummings 2010]; 210 mM-1 s-1 for L-Leu-D-Ala (pH 7.5, 30°C) [Cummings 2010]; 250 mM-1 s-1 for L-Leu-D-Glu (pH 7.5, 30°C) [Cummings 2010]; 350 mM-1 s-1 for L-Met-D-Leu (pH 7.5, 30°C) [Cummings 2010]; 380 mM-1 s-1 for L-Met-D-Glu (pH 7.5, 30°C) [Cummings 2010]; 760 mM-1 s-1 for L-Arg-D-Asp (pH 7.5, 30°C) [Cummings 2010]
Function in Streptomyces coelicolor: metabolism (glutathione metabolism) [Cummings 2010]
Variants in Streptomyces coelicolor: D22H (mutant with no residual enzyme acitvity) [Cummings 2010]; D320A (mutant with no residual enzyme acitvity) [Cummings 2010]; D320N (mutant with no residual enzyme acitvity) [Cummings 2010]; H150A (mutant with more than doubled Km-values) [Cummings 2010]; H150N (mutant with more than doubled Km-values) [Cummings 2010]; R223K (mutant with about 3fold reduced activity compared to wild-type enzyme) [Cummings 2010]; R223M (mutant with no residual enzyme acitvity) [Cummings 2010]
pH optimum in Streptomyces coelicolor: 7.5 (assay at) [Cummings 2010]
Temperature optimum in Streptomyces coelicolor: 30 °C (assay at) [Cummings 2010]
Cloning in Streptomyces coelicolor: expression in Escherichia coli BL21 [Cummings 2010]
Purification in Streptomyces coelicolor: ammonium sulfate precipitation, size exclusion chromatography, ion exchange chromatography and gel filtration [Cummings 2010]
Names used in Streptomyces coelicolor: renal dipeptidase [Cummings 2010]; Sco3058 [Cummings 2010]

Protein in Sus scrofa: hog [Campbell 1970, Campbell 1966, Hitchcock 1987]; studied in [Brewis 1994, Hooper 1987, Rached 1990, Hooper 1989, Littlewood 1989, Brewis 1995, Kim 1982, Armstrong 1974, Ferren 1975, Keynan 1997, Yoon 2007, Omaetxebarria 2007, Poon 2012]
Natural substrates and products in Sus scrofa: leukotriene D4 + H2O -> ? (the enzyme is involved in the reanal metabolism of glutathione and its conjugates such as leukotriene) [Keynan 1997]
Substrates and products in Sus scrofa: Gly-D-Phe + H2O -> Gly + D-Phe [Campbell 1970, Brewis 1994, Keynan 1997]; Gly-Gly + H2O -> Gly + Gly [Campbell 1970, Campbell 1966]; glycyldehydrophenylalanine + H2O -> ? [Campbell 1970]; L-Ala-Gly + H2O -> L-Ala + Gly [Campbell 1970, Campbell 1966]; broad specificity [Campbell 1970]; no esterase activity [Campbell 1970]; no hydrolysis of proteins [Campbell 1970]; no hydrolysis of tripeptides [Campbell 1970]; no hydrolysis of leucinamide [Campbell 1970, Campbell 1966]; no reaction with leucinamide [Campbell 1970, Campbell 1966]; requires the N-terminal amino acid of the dipeptide in the L-configuration [Campbell 1970]; L-Ser-Gly + H2O -> L-Ser + Gly [Campbell 1966]; Leu-Gly + H2O -> Leu + Gly [Campbell 1966]; no hydrolysis of D-leucylglycine [Campbell 1966]; no hydrolysis of L-alanyl-glycylglycine [Campbell 1966]; no hydrolysis of L-serylglycylglycine [Campbell 1966]; no hydrolysis of L-leucylglycylglycine [Campbell 1966]; the enzyme also has beta-lactamase activity [Kim 1982]; N-formimidoyl thienamycin + H2O -> ? [Kim 1982]; L-Cys-Gly + H2O -> ? [Poon 2012]; S-1-menaphthyl-L-Cys-Gly + H2O -> S-1-menaphthyl-L-Cys + Gly [Poon 2012]; S-2,4-dinitrophenyl-L-Cys-Gly + H2O -> 2,4-dinitrophenol + L-Cys-Gly [Poon 2012]; S-4-nitrobenzyl-L-Cys-Gly + H2O -> 4-nitrobenzyl alcohol + L-Cys-Gly [Poon 2012]
Metals and ions in Sus scrofa: Co2+ (activates) [Campbell 1970]; Mn2+ (activates) [Campbell 1970]; Zinc (contains 1 mol of zinc per mol of enzyme) [Campbell 1970, Campbell 1966]; Zinc (no absolute specificity for Zn2+ activation) [Campbell 1970]; Zinc (contains 1 mol of zinc per mol of enzyme of MW 47200) [Campbell 1970]; Co2+ (a cobalt dipeptidase is prepared which contains 2 gatom of cobalt per mol of enzyme which exhibits 42% of the specific activity of the native zinc enzyme) [Armstrong 1974]; Zinc (2.04 g-atom of zinc per mol of enzyme of MW 94000 Da) [Armstrong 1974]
Activators (+) in Sus scrofa: Insulin (stimulates indirectly the release of RDPase in association with Ca2+ in a concentration-dependent manner (half maximal release at 0.58 nM)) [Yoon 2007]
Inhibitors (-) in Sus scrofa: 1,10-phenanthroline [Campbell 1970]; acetate [Campbell 1970]; Br- [Campbell 1970, Ferren 1975]; Cd2+ [Campbell 1970]; Cl- [Campbell 1970, Ferren 1975]; CN- [Campbell 1970]; F- [Campbell 1970, Ferren 1975]; HCO3- [Campbell 1970]; I- [Campbell 1970, Ferren 1975]; inhibition by monovalent cations in decreasing order CN-, SCN-, N3-, I-, NO3-, HCO3-, Br-, OAc-, Cl-, F- [Campbell 1970]; N3- [Campbell 1970, Ferren 1975]; Ni2+ [Campbell 1970]; NO3- [Campbell 1970]; nucleotides [Campbell 1970]; phosphate [Campbell 1970]; SCN- [Campbell 1970, Ferren 1975]; Z-2-(2,2-Dimethylcyclopropanecarboxamido)-2-butenoic acid [Kim 1982]; guanosine triphosphate [Ferren 1975]; SO42- [Ferren 1975]; Cilastatin [Keynan 1997]; L-Cys-Gly (substrate inhibition) [Poon 2012]
Ki in Sus scrofa: 0.025 mM for L-Cys-Gly (pH 7.0, 37°C) [Poon 2012]
KM in Sus scrofa: 1 mM for glycyldehydrophenylalanine [Campbell 1970]; 0.77 mM for Gly-D-Phe [Brewis 1994]; 6.25 mM for Gly-D-Phe (mutant enzyme H128L) [Keynan 1997]; 7.1 mM for Gly-D-Phe (wild-type enzyme) [Keynan 1997]; 12.5 mM for Gly-D-Phe (mutant enzyme H49K) [Keynan 1997]; 0.0025 mM for S-1-menaphthyl-L-Cys-Gly (pH 7.0, 37°C) [Poon 2012]; 0.67 mM for S-4-nitrobenzyl-L-Cys-Gly (pH 7.0, 37°C) [Poon 2012]; 2.9 mM for S-2,4-dinitrophenyl-L-Cys-Gly (pH 7.0, 37°C) [Poon 2012]
Specific activity in Sus scrofa: 21 µmol/min/mg [Hitchcock 1987]
Localisation in Sus scrofa: particle-bound [Campbell 1966]; membrane [Brewis 1994, Hooper 1987, Rached 1990, Poon 2012]; microvillus [Brewis 1994, Hooper 1987, Hooper 1989, Littlewood 1989]; membrane (plasma membrane) [Keynan 1997]
Source tissue in Sus scrofa: kidney [Campbell 1970, Campbell 1966, Brewis 1994, Hooper 1987, Rached 1990, Hooper 1989, Hitchcock 1987, Poon 2012]; kidney (brush-border region of the proximal tubules) [Littlewood 1989]; kidney (cortex) [Kim 1982, Armstrong 1974, Ferren 1975]; proximal tubule [Yoon 2007]
Post-translational modification in Sus scrofa: glycoprotein (the enzyme has a C-terminal, glycosyl-phosphatidylinositol anchor) [Brewis 1994, Rached 1990, Hooper 1989, Littlewood 1989]; glycoprotein (the enzyme is anchored to the microvillar membrane by covalently attached phosphatidylinositol) [Hooper 1987]; glycoprotein (two N-linked glycosylation sites) [Rached 1990]; glycoprotein (structure of the glycosyl-phosphatidylinositol anchors of porcine and human enzyme) [Brewis 1995]
Variants in Sus scrofa: H128L (mutant enzyme exhibits a specific activity and Km for Gly-D-Phe comparable with that of the wild-type enzyme) [Keynan 1997]; H152L (inactive mutant enzyme is expressed at the cell surface at equivalent levels to the wild-type, the mutant enzyme fails to bind to cilastatin-Sepharose in contrast to the wild-type enzyme) [Keynan 1997]; H198K (inactive mutant enzyme is expressed at the cell surface at equivalent levels to the wild-type) [Keynan 1997]; H20L (inactive mutant enzyme is expressed at the cell surface at equivalent levels to the wild-type) [Keynan 1997]; H49K (mutant enzyme exhibits a specific activity and Km for Gly-D-Phe comparable with that of the wild-type enzyme) [Keynan 1997]
Subunits in Sus scrofa: dimer (2 * 48600, electrophoresis under reducing conditions) [Rached 1990]; dimer (2 * 45000, SDS-PAGE under reducing conditions (MW 80000 Da: SDS-PAGE under nonreducing conditions)) [Hooper 1989]; x * 47000, SDS-PAGE [Littlewood 1989, Hitchcock 1987]; dimer (2 * 47000, SDS-PAGE) [Poon 2012]
Molecular weight in Sus scrofa: 47200 Da (approach to equilibrium measurement) [Campbell 1970, Campbell 1966]; 87000-93000 Da (sedimentation equilibrium measurement, gel filtration) [Campbell 1970]; 48600 Da (2 * 48600, electrophoresis under reducing conditions) [Rached 1990]; 45000 Da (2 * 45000, SDS-PAGE under reducing conditions (MW 80000 Da: SDS-PAGE under nonreducing conditions)) [Hooper 1989]; 47000 Da (x * 47000, SDS-PAGE) [Littlewood 1989, Hitchcock 1987]; 94000-96000 Da (gel filtration) [Armstrong 1974]; 47000 Da (2 * 47000, SDS-PAGE) [Poon 2012]; 92510 Da (MALDI-TOF) [Poon 2012]
pH optimum in Sus scrofa: 7.6 (glycyldehydrophenylalanine) [Campbell 1970]
pI in Sus scrofa: 4.89 [Armstrong 1974]
pH stability in Sus scrofa: 5 (inactivation below) [Campbell 1970]; 8 (stable at) [Campbell 1970]
Stability in Sus scrofa: extended dialysis against nonchelating buffers does not result in loss of activity [Campbell 1970]; no loss of activity upon lyophilization [Campbell 1970]
Storage in Sus scrofa: frozen, in dilute solution, 0.13 mg/ml Tris-HCl buffer, pH 8, loses two-third of its activity after 6 months [Campbell 1970]; 4°C, sterile filtration, stable for 1 year [Hitchcock 1987]
Cloning in Sus scrofa: expression in Cos-1 cells [Keynan 1997]
Purification in Sus scrofa: affinity purification of enzyme solubilized with detergent [Hitchcock 1987]
Names used in Sus scrofa: GPI-renal dipeptidase [Yoon 2007]; RDPase [Yoon 2007]; MDP [Omaetxebarria 2007]

References:
[Priestman 1985] Priestman, D.A.; Butterworth, J. Prolinase and non-specific dipeptidase of human kidney (1985), Biochem. J., 231, 689-694.
[Hooper 1990] Hooper, N.M.; Keen, J.N.; Turner, A.J. Characterization of the glycosyl-phosphatidylinositol-anchored human renal dipeptidase reveals that it is more extensively glycosylated than the pig enzyme (1990), Biochem. J., 265, 429-433.
[Campbell 1970] Campbell, B.J. Renal dipeptidase (1970), Methods Enzymol., 19, 722-729.
[Campbell 1966] Campbell, B.J.; Lin, Y.C.; Davis, R.V.; Ballew, E. The purification and properties of a particulate renal dipeptidase (1966), Biochim. Biophys. Acta, 118, 371-386.
[Park 1993] Park, H.S.; Kim, D.H.; Kwark, H.S.E.; Park, S.K.; Kang, S.K.; Chung, B.H.; Yoo, G.S. Human renal dipeptidase from kidneys of renal stone patients: partial purification (1993), Arch. Pharm. Res., 16, 295-299.
[Brewis 1994] Brewis, I.A.; Turner, A.J.; Hooper, N.M. Activation of the glycosyl-phosphatidylinositol-anchored membrane dipeptidase upon release from pig kidney membranes by phospholipase C (1994), Biochem. J., 303, 633-638.
[Hooper 1987] Hooper, N.M.; Low, M.G.; Turner, A.J. Renal dipeptidase is one of the membrane proteins released by phosphatidylinositol-specific phospholipase C (1987), Biochem. J., 244, 465-469.
[Rached 1990] Rached, E.; Hooper, N.M.; James, P.; Semenza, G.; Turner, A.J.; Mantei, N. cDNA cloning and expression in Xenopus laevis oocytes of pig renal dipeptidase, a glycosyl-phosphatidylinositol-anchored ectoenzyme (1990), Biochem. J., 271, 755-760.
[Adachi 1993] Adachi, H.; Katayama, T.; Nakazato, H.; Tsujimoto, M. Importance of Glu-125 in the catalytic activity of human renal dipeptidase (1993), Biochim. Biophys. Acta, 1163, 42-48.
[Adachi 1989] Adachi, H.; Kubota, I.; Okamura, N.; Iwata, H.; Tsujimoto, M.; Nakazato, H.; Nishihara, T.; Noguchi, T. Purification and characterization of human microsomal dipeptidase (1989), J. Biochem., 105, 957-961.
[Hooper 1989] Hooper, N.M.; Turner, A.J. Ectoenzymes of the kidney microvillar membrane. Isolation and characterization of the amphipathic form of renal dipeptidase and hydrolysis of its glycosyl-phosphatidylinositol anchor by an activity in plasma (1989), Biochem. J., 261, 811-818.
[Littlewood 1989] Littlewood, G.M.; Hooper, N.M.; Turner, A.J. Ectoenzymes of the kidney microvillar membrane. Affinity purification, characterization and localization of the phospholipase C-solubilized form of renal dipeptidase (1989), Biochem. J., 257, 361-367.
[Brewis 1995] Brewis, I.A.; Ferguson, M.A.J.; Mehlert, A.; Turner, A.J.; Hooper, N.M. Structures of the glycosyl-phosphatidylinositol anchors of porcine and human renal membrane dipeptidase. Comprehensive structural studies on the porcine anchor and interspecies comparison of the glycan core structures (1995), J. Biol. Chem., 270, 22946-22956.
[Adachi 1990] Adachi, H.; Katayama, T.; Inuzuka, C.; Oikawa, S.; Tsujimoto, M.; Nakazato, H. Identification of membrane anchoring site of human renal dipeptidase and construction and expression of a cDNA for its secretory form (1990), J. Biol. Chem., 265, 15341-15345.
[Campbell 1984] Campbell, B.J.; Forrester, L.J.; Zahler, W.L.; Burks, M. beta-Lactamase activity of purified and partially characterized human renal dipeptidase (1984), J. Biol. Chem., 259, 14586-14590.
[Campbell 1988] Campbell, B.J.; Di Shih, Y.; Forrester, L.J.; Zahler, W.L. Specificity and inhibition studies of human renal dipeptidase (1988), Biochim. Biophys. Acta, 956, 110-118.
[Hitchcock 1987] Hitchcock, M.J.M.; Farrell, C.A.; Huybensz, S.; Luh, B.Y.; Phelps, D.J. Affinity purification of renal dipeptidase solubilized with detergent (1987), Anal. Biochem., 163, 219-223.
[Kim 1982] Kim, H.S.; Campbell, B.J. beta-Lactamase activity of renal dipeptidase against N-formimidoyl-thienamycin (1982), Biochem. Biophys. Res. Commun., 108, 1638-1642.
[Sugiura 1978] Sugiura, M.; Ito, Y.; Hirano, K.; Sawaki, S. Purification and properties of human kidney dipeptidases (1978), Biochim. Biophys. Acta, 522, 541-550.
[Armstrong 1974] Armstrong, D.J.; Mukhopadhyay, S.K.; Campbell, B.J. Physicochemical characterization of renal dipeptidase (1974), Biochemistry, 13, 1745-1750.
[Ferren 1975] Ferren, L.G.; Ward, R.L.; Campbell, B.J. Monoanion inhibition and 35Cl nuclear magnetic resonance studies of renal dipeptidase (1975), Biochemistry, 14, 5280-5285.
[Nitani 2002] Nitani, Y.; Satow, Y.; Adachi, H.; Tsujimoto, M. Crystal structure of human renal dipeptidase involved in beta-lactam hydrolysis (2002), J. Mol. Biol., 321, 177-184.
[Keynan 1997] Keynan, S.; Hooper, N.M.; Turner, A.J. Identification by site-directed mutagenesis of three essential histidine residues in membrane dipeptidase, a novel mammalian zinc peptidase (1997), Biochem. J., 326, 47-51.
[Gurulingappa 2004] Gurulingappa, H.; Buckhalts, P.; Kinzler, K.W.; Vogelstein, B.; Khan, S.R. Synthesis and evaluation of aminophosphinic acid derivatives as inhibitors of renal dipeptidase (2004), Bioorg. Med. Chem. Lett., 14, 3531-3533.
[Yoon 2007] Yoon, H.J.; Park, S.W.; Lee, H.B.; Im, S.Y.; Hooper, N.M.; Park, H.S. Release of renal dipeptidase from glycosylphosphatidylinositol anchor by insulin-triggered phospholipase C/intracellular Ca2+ (2007), Arch. Pharm. Res., 30, 608-615.
[Murphy 2007] Murphy, R.C.; Gijon, M.A. Biosynthesis and metabolism of leukotrienes (2007), Biochem. J., 405, 379-395.
[Dolenc 2007] Dolenc, I.; Pain, R.; Turk, V. Presence of the propeptide on recombinant lysosomal dipeptidase controls both activation and dimerization (2007), Biol. Chem., 388, 47-51.
[Kohchi 2007] Kohchi, Y.; Hattori, K.; Oikawa, N.; Mizuguchi, E.; Isshiki, Y.; Aso, K.; Yoshinari, K.; Shirai, H.; Miwa, M.; Inagaki, Y.; Ura, M.; Ogawa, K.; Okabe, H.; Ishitsuka, H.; Shimma, N. Design and synthesis of novel prodrugs of 2-deoxy-2-methylidenecytidine activated by membrane dipeptidase overexpressed in tumor tissues (2007), Bioorg. Med. Chem. Lett., 17, 2241-2245.
[Lam 2007] Lam, C.S.; Burnett, J.C.; Costello-Boerrigter, L.; Rodeheffer, R.J.; Redfield, M.M. Alternate circulating pro-B-type natriuretic peptide and B-type natriuretic peptide forms in the general population (2007), J. Am. Coll. Cardiol., 49, 1193-1202.
[Omaetxebarria 2007] Omaetxebarria, M.J.; Elortza, F.; Rodriguez-Suarez, E.; Aloria, K.; Arizmendi, J.M.; Jensen, O.N.; Matthiesen, R. Computational approach for identification and characterization of GPI-anchored peptides in proteomics experiments (2007), Proteomics, 7, 1951-1960.
[Cummings 2010] Cummings, J.A.; Nguyen, T.T.; Fedorov, A.A.; Kolb, P.; Xu, C.; Fedorov, E.V.; Shoichet, B.K.; Barondeau, D.P.; Almo, S.C.; Raushel, F.M. Structure, mechanism, and substrate profile for Sco3058: the closest bacterial homologue to human renal dipeptidase (2010), Biochemistry, 49, 611-622.
[Poon 2012] Poon, J.C.; Josephy, P.D. Hydrolysis of S-aryl-cysteinylglycine conjugates catalyzed by porcine kidney cortex membrane dipeptidase (2012), Xenobiotica, 42, 1178-1186.
[Gabrilovac 2017] Gabrilovac, J.; Cupic, B.; Zapletal, E.; Kraus, O.; Jakic-Razumovic, J. Dipeptidyl peptidase 9 (DPP9) in human skin cells (2017), Immunobiology, 222, 327-342 .